Reaction: Phosphate + Starch <-> D-Glucose 1-phosphate + Amylose (SABIO-RK)

Corynebacterium callunae: phosphorylase (EC 2.4.1.1), Q8KQ56. Source: Catalytic mechanism of alpha-retaining glucosyl transfer by Corynebacterium callunae starch phosphorylase: the role of histidine-334 examined through kinetic characteritation of site-directed mutants (PMID 15535798).
  - Phosphate + Starch => Amylose + D-Glucose 1-phosphate; rate law Michaelis-Menten; recombinant; pH 6, 30 °C; Km(Starch) 0.00023 ± 1e-05 M, kcat 74 ± 1 s^-1, specific enz. activity 0.0005 katal g^-1
  - Starch + Phosphate => Amylose + D-Glucose 1-phosphate
  - Starch + Phosphate => D-Glucose 1-phosphate + Amylose
  - Phosphate + Starch => Amylose + D-Glucose 1-phosphate
  - Starch + Phosphate => D-Glucose 1-phosphate + Amylose; rate law Michaelis-Menten; recombinant; pH 6, 30 °C; Km(Phosphate) 0.0068 ± 0.0009 M
  - Phosphate + Starch => D-Glucose 1-phosphate + Amylose
  - Phosphate + Starch => Amylose + D-Glucose 1-phosphate; inhibited by D-Glucono-1,5-lactone; rate law Mixed inhibition; recombinant; pH 6, 30 °C; Ki(D-Glucono-1,5-lactone) 4.1e-05 ± 7e-06 M, kcat 74 ± 1 s^-1, concentration(Starch) 2e-06 to 0.001 M, Ki(D-Glucono-1,5-lactone) 9.9e-05 ± 9e-06 M, Km(Starch) 0.00023 ± 1e-05 M
  - Phosphate + Starch => D-Glucose 1-phosphate + Amylose; inhibited by D-Glucono-1,5-lactone
  - Starch + Phosphate => D-Glucose 1-phosphate + Amylose; inhibited by D-Glucono-1,5-lactone
  - D-Glucose 1-phosphate + Amylose => Starch + Phosphate; rate law Michaelis-Menten; recombinant; pH 6, 30 °C; Km(D-Glucose 1-phosphate) 0.00085 ± 5e-05 M, kcat 52 ± 1 s^-1
  - D-Glucose 1-phosphate + Amylose => Starch + Phosphate
  - D-Glucose 1-phosphate + Amylose => Phosphate + Starch
  - Amylose + D-Glucose 1-phosphate => Phosphate + Starch